Curated chemical-gene interactions, Comparative Toxicogenomics Database (part 18 of 37)
Organism: Homo sapiens

- [NOG protein co-treated with the compound co-treated with dorsomorphin co-treated with 4-(5-benzo(1,3)dioxol-5-yl-4-pyridin-2-yl-1H-imidazol-2-yl)benzamide] results in increased expression of GREM1 mRNA (PMID 27188386)
- [NOG protein co-treated with the compound co-treated with dorsomorphin co-treated with 4-(5-benzo(1,3)dioxol-5-yl-4-pyridin-2-yl-1H-imidazol-2-yl)benzamide] results in increased expression of GRHL2 mRNA (PMID 27188386)
- [NOG protein co-treated with the compound co-treated with dorsomorphin co-treated with 4-(5-benzo(1,3)dioxol-5-yl-4-pyridin-2-yl-1H-imidazol-2-yl)benzamide] results in increased expression of GRHL3 mRNA (PMID 27188386)
- [NOG protein co-treated with the compound co-treated with dorsomorphin co-treated with 4-(5-benzo(1,3)dioxol-5-yl-4-pyridin-2-yl-1H-imidazol-2-yl)benzamide] results in decreased expression of GRIK3 mRNA (PMID 27188386)
- [NOG protein co-treated with the compound co-treated with dorsomorphin co-treated with 4-(5-benzo(1,3)dioxol-5-yl-4-pyridin-2-yl-1H-imidazol-2-yl)benzamide] results in decreased expression of GRINA mRNA (PMID 27188386)
- [Hydralazine co-treated with the compound] results in decreased expression of GRK3 mRNA (PMID 17183730)
- [NOG protein co-treated with the compound co-treated with dorsomorphin co-treated with 4-(5-benzo(1,3)dioxol-5-yl-4-pyridin-2-yl-1H-imidazol-2-yl)benzamide] results in increased expression of GRK3 mRNA (PMID 27188386)
- [Hydralazine co-treated with the compound] results in increased expression of GRK4 mRNA (PMID 17183730)
- [NOG protein co-treated with the compound co-treated with dorsomorphin co-treated with 4-(5-benzo(1,3)dioxol-5-yl-4-pyridin-2-yl-1H-imidazol-2-yl)benzamide] results in increased expression of GRK5 mRNA (PMID 27188386)
- [NOG protein co-treated with the compound co-treated with dorsomorphin co-treated with 4-(5-benzo(1,3)dioxol-5-yl-4-pyridin-2-yl-1H-imidazol-2-yl)benzamide] results in decreased expression of GRM3 mRNA (PMID 27188386)
- [NOG protein co-treated with the compound co-treated with dorsomorphin co-treated with 4-(5-benzo(1,3)dioxol-5-yl-4-pyridin-2-yl-1H-imidazol-2-yl)benzamide] results in decreased expression of GRP mRNA (PMID 27188386)
- [Hydralazine co-treated with the compound] results in increased expression of GRWD1 mRNA (PMID 17183730)
- [NOG protein co-treated with the compound co-treated with dorsomorphin co-treated with 4-(5-benzo(1,3)dioxol-5-yl-4-pyridin-2-yl-1H-imidazol-2-yl)benzamide] results in decreased expression of GSAP mRNA (PMID 27188386)
- [NOG protein co-treated with the compound co-treated with dorsomorphin co-treated with 4-(5-benzo(1,3)dioxol-5-yl-4-pyridin-2-yl-1H-imidazol-2-yl)benzamide] results in decreased expression of GSEC mRNA (PMID 27188386)
- [NOG protein co-treated with the compound co-treated with dorsomorphin co-treated with 4-(5-benzo(1,3)dioxol-5-yl-4-pyridin-2-yl-1H-imidazol-2-yl)benzamide] results in decreased expression of GSK3B mRNA (PMID 27188386)
- the compound results in increased phosphorylation of and results in decreased activity of GSK3B protein (PMID 19328817)
- [Hydralazine co-treated with the compound] results in increased expression of GSN mRNA (PMID 17183730)
- [NOG protein co-treated with the compound co-treated with dorsomorphin co-treated with 4-(5-benzo(1,3)dioxol-5-yl-4-pyridin-2-yl-1H-imidazol-2-yl)benzamide] results in increased expression of GSN mRNA (PMID 27188386)
- [NOG protein co-treated with the compound co-treated with dorsomorphin co-treated with 4-(5-benzo(1,3)dioxol-5-yl-4-pyridin-2-yl-1H-imidazol-2-yl)benzamide] results in increased expression of GSPT1 mRNA (PMID 27188386)
- [NOG protein co-treated with the compound co-treated with dorsomorphin co-treated with 4-(5-benzo(1,3)dioxol-5-yl-4-pyridin-2-yl-1H-imidazol-2-yl)benzamide] results in increased expression of GSTM3 mRNA (PMID 27188386)
- [NOG protein co-treated with the compound co-treated with dorsomorphin co-treated with 4-(5-benzo(1,3)dioxol-5-yl-4-pyridin-2-yl-1H-imidazol-2-yl)benzamide] results in increased expression of GSTP1 mRNA (PMID 27188386)
- [Hydralazine co-treated with the compound] results in increased expression of GSTT2 mRNA (PMID 17183730)
- [NOG protein co-treated with the compound co-treated with dorsomorphin co-treated with 4-(5-benzo(1,3)dioxol-5-yl-4-pyridin-2-yl-1H-imidazol-2-yl)benzamide] results in decreased expression of GTF2H5 mRNA (PMID 27188386)
- [NOG protein co-treated with the compound co-treated with dorsomorphin co-treated with 4-(5-benzo(1,3)dioxol-5-yl-4-pyridin-2-yl-1H-imidazol-2-yl)benzamide] results in decreased expression of GTF2I mRNA (PMID 27188386)
- [NOG protein co-treated with the compound co-treated with dorsomorphin co-treated with 4-(5-benzo(1,3)dioxol-5-yl-4-pyridin-2-yl-1H-imidazol-2-yl)benzamide] results in decreased expression of GTF2IRD1 mRNA (PMID 27188386)
- [NOG protein co-treated with the compound co-treated with dorsomorphin co-treated with 4-(5-benzo(1,3)dioxol-5-yl-4-pyridin-2-yl-1H-imidazol-2-yl)benzamide] results in decreased expression of GTF2IRD2 mRNA (PMID 27188386)
- [NOG protein co-treated with the compound co-treated with dorsomorphin co-treated with 4-(5-benzo(1,3)dioxol-5-yl-4-pyridin-2-yl-1H-imidazol-2-yl)benzamide] results in decreased expression of GTPBP1 mRNA (PMID 27188386)
- [NOG protein co-treated with the compound co-treated with dorsomorphin co-treated with 4-(5-benzo(1,3)dioxol-5-yl-4-pyridin-2-yl-1H-imidazol-2-yl)benzamide] results in increased expression of GTSF1 mRNA (PMID 27188386)
- [NOG protein co-treated with the compound co-treated with dorsomorphin co-treated with 4-(5-benzo(1,3)dioxol-5-yl-4-pyridin-2-yl-1H-imidazol-2-yl)benzamide] results in increased expression of GUCY1A1 mRNA (PMID 27188386)
- [Hydralazine co-treated with the compound] results in increased expression of GUK1 mRNA (PMID 17183730)
- [NOG protein co-treated with the compound co-treated with dorsomorphin co-treated with 4-(5-benzo(1,3)dioxol-5-yl-4-pyridin-2-yl-1H-imidazol-2-yl)benzamide] results in decreased expression of GUSBP2 mRNA (PMID 27188386)
- [NOG protein co-treated with the compound co-treated with dorsomorphin co-treated with 4-(5-benzo(1,3)dioxol-5-yl-4-pyridin-2-yl-1H-imidazol-2-yl)benzamide] results in decreased expression of GUSBP4 mRNA (PMID 27188386)
- [NOG protein co-treated with the compound co-treated with dorsomorphin co-treated with 4-(5-benzo(1,3)dioxol-5-yl-4-pyridin-2-yl-1H-imidazol-2-yl)benzamide] results in increased expression of GXYLT2 mRNA (PMID 27188386)
- [NOG protein co-treated with the compound co-treated with dorsomorphin co-treated with 4-(5-benzo(1,3)dioxol-5-yl-4-pyridin-2-yl-1H-imidazol-2-yl)benzamide] results in increased expression of GYG1 mRNA (PMID 27188386)
- [NOG protein co-treated with the compound co-treated with dorsomorphin co-treated with 4-(5-benzo(1,3)dioxol-5-yl-4-pyridin-2-yl-1H-imidazol-2-yl)benzamide] results in increased expression of GYPC mRNA (PMID 27188386)
- [NOG protein co-treated with the compound co-treated with dorsomorphin co-treated with 4-(5-benzo(1,3)dioxol-5-yl-4-pyridin-2-yl-1H-imidazol-2-yl)benzamide] results in increased expression of H2AC17 mRNA (PMID 27188386)
- [NOG protein co-treated with the compound co-treated with dorsomorphin co-treated with 4-(5-benzo(1,3)dioxol-5-yl-4-pyridin-2-yl-1H-imidazol-2-yl)benzamide] results in decreased expression of H2AC6 mRNA (PMID 27188386)
- [NOG protein co-treated with the compound co-treated with dorsomorphin co-treated with 4-(5-benzo(1,3)dioxol-5-yl-4-pyridin-2-yl-1H-imidazol-2-yl)benzamide] results in increased expression of H2AJ mRNA (PMID 27188386)
- [NOG protein co-treated with the compound co-treated with dorsomorphin co-treated with 4-(5-benzo(1,3)dioxol-5-yl-4-pyridin-2-yl-1H-imidazol-2-yl)benzamide] results in decreased expression of H2BC12 mRNA (PMID 27188386)
- [NOG protein co-treated with the compound co-treated with dorsomorphin co-treated with 4-(5-benzo(1,3)dioxol-5-yl-4-pyridin-2-yl-1H-imidazol-2-yl)benzamide] results in decreased expression of H2BC21 mRNA (PMID 27188386)
- [NOG protein co-treated with the compound co-treated with dorsomorphin co-treated with 4-(5-benzo(1,3)dioxol-5-yl-4-pyridin-2-yl-1H-imidazol-2-yl)benzamide] results in decreased expression of H2BW4P mRNA (PMID 27188386)
- [Hydralazine co-treated with the compound] results in increased expression of H3-3A mRNA (PMID 17183730)
- [Decitabine co-treated with the compound] results in decreased methylation of H3-4 protein (PMID 19030781)
- [the compound co-treated with Decitabine] results in increased acetylation of H3-4 protein (PMID 19030781)
- [NOG protein co-treated with the compound co-treated with dorsomorphin co-treated with 4-(5-benzo(1,3)dioxol-5-yl-4-pyridin-2-yl-1H-imidazol-2-yl)benzamide] results in increased expression of H3C10 mRNA (PMID 27188386)
- [NOG protein co-treated with the compound co-treated with dorsomorphin co-treated with 4-(5-benzo(1,3)dioxol-5-yl-4-pyridin-2-yl-1H-imidazol-2-yl)benzamide] results in decreased expression of H3C6 mRNA (PMID 27188386)
- the compound promotes the reaction [H4C16 protein modified form binds to SLC1A2 promoter] (PMID 19924110)
- [Hydralazine co-treated with the compound] results in increased expression of HAAO mRNA (PMID 17183730)
- [NOG protein co-treated with the compound co-treated with dorsomorphin co-treated with 4-(5-benzo(1,3)dioxol-5-yl-4-pyridin-2-yl-1H-imidazol-2-yl)benzamide] results in increased expression of HACD1 mRNA (PMID 27188386)
- [NOG protein co-treated with the compound co-treated with dorsomorphin co-treated with 4-(5-benzo(1,3)dioxol-5-yl-4-pyridin-2-yl-1H-imidazol-2-yl)benzamide] results in increased expression of HACD4 mRNA (PMID 27188386)
- [NOG protein co-treated with the compound co-treated with dorsomorphin co-treated with 4-(5-benzo(1,3)dioxol-5-yl-4-pyridin-2-yl-1H-imidazol-2-yl)benzamide] results in increased expression of HADH mRNA (PMID 27188386)
- [NOG protein co-treated with the compound co-treated with dorsomorphin co-treated with 4-(5-benzo(1,3)dioxol-5-yl-4-pyridin-2-yl-1H-imidazol-2-yl)benzamide] results in increased expression of HAND1 mRNA (PMID 27188386)
- [NOG protein co-treated with the compound co-treated with dorsomorphin co-treated with 4-(5-benzo(1,3)dioxol-5-yl-4-pyridin-2-yl-1H-imidazol-2-yl)benzamide] results in increased expression of HAPLN1 mRNA (PMID 27188386)
- [NOG protein co-treated with the compound co-treated with dorsomorphin co-treated with 4-(5-benzo(1,3)dioxol-5-yl-4-pyridin-2-yl-1H-imidazol-2-yl)benzamide] results in increased expression of HAS2 mRNA (PMID 27188386)
- [Hydralazine co-treated with the compound] results in decreased expression of HBA1 mRNA (PMID 17183730)
- [Hydralazine co-treated with the compound] results in decreased expression of HBB mRNA (PMID 17183730)
- [Hydralazine co-treated with the compound] results in decreased expression of HBZ mRNA (PMID 17183730)
- [Hydralazine co-treated with the compound] results in increased expression of HCFC1R1 mRNA (PMID 17183730)
- [NOG protein co-treated with the compound co-treated with dorsomorphin co-treated with 4-(5-benzo(1,3)dioxol-5-yl-4-pyridin-2-yl-1H-imidazol-2-yl)benzamide] results in increased expression of HCFC1R1 mRNA (PMID 27188386)
- [NOG protein co-treated with the compound co-treated with dorsomorphin co-treated with 4-(5-benzo(1,3)dioxol-5-yl-4-pyridin-2-yl-1H-imidazol-2-yl)benzamide] results in increased expression of HCFC2 mRNA (PMID 27188386)
- [NOG protein co-treated with the compound co-treated with dorsomorphin co-treated with 4-(5-benzo(1,3)dioxol-5-yl-4-pyridin-2-yl-1H-imidazol-2-yl)benzamide] results in decreased expression of HCG11 mRNA (PMID 27188386)
- [Hydralazine co-treated with the compound] results in decreased expression of HCG22 mRNA (PMID 17183730)
- [NOG protein co-treated with the compound co-treated with dorsomorphin co-treated with 4-(5-benzo(1,3)dioxol-5-yl-4-pyridin-2-yl-1H-imidazol-2-yl)benzamide] results in increased expression of HCK mRNA (PMID 27188386)
- [the compound co-treated with Arsenic Trioxide] results in decreased expression of HDAC1 mRNA (PMID 25815518)
- Hydroxyurea promotes the reaction [the compound results in decreased expression of HDAC2 protein] (PMID 17653085)
- [NOG protein co-treated with the compound co-treated with dorsomorphin co-treated with 4-(5-benzo(1,3)dioxol-5-yl-4-pyridin-2-yl-1H-imidazol-2-yl)benzamide] results in decreased expression of HDAC4 mRNA (PMID 27188386)
- [NOG protein co-treated with the compound co-treated with dorsomorphin co-treated with 4-(5-benzo(1,3)dioxol-5-yl-4-pyridin-2-yl-1H-imidazol-2-yl)benzamide] results in decreased expression of HDAC5 mRNA (PMID 27188386)
- [NOG protein co-treated with the compound co-treated with dorsomorphin co-treated with 4-(5-benzo(1,3)dioxol-5-yl-4-pyridin-2-yl-1H-imidazol-2-yl)benzamide] results in decreased expression of HDAC6 mRNA (PMID 27188386)
- [NOG protein co-treated with the compound co-treated with dorsomorphin co-treated with 4-(5-benzo(1,3)dioxol-5-yl-4-pyridin-2-yl-1H-imidazol-2-yl)benzamide] results in increased expression of HDAC8 mRNA (PMID 27188386)
- [NOG protein co-treated with the compound co-treated with dorsomorphin co-treated with 4-(5-benzo(1,3)dioxol-5-yl-4-pyridin-2-yl-1H-imidazol-2-yl)benzamide] results in decreased expression of HDAC9 mRNA (PMID 27188386)
- [NOG protein co-treated with the compound co-treated with dorsomorphin co-treated with 4-(5-benzo(1,3)dioxol-5-yl-4-pyridin-2-yl-1H-imidazol-2-yl)benzamide] results in increased expression of HDDC2 mRNA (PMID 27188386)
- [Hydralazine co-treated with the compound] results in increased expression of HDGFL1 mRNA (PMID 17183730)
- [NOG protein co-treated with the compound co-treated with dorsomorphin co-treated with 4-(5-benzo(1,3)dioxol-5-yl-4-pyridin-2-yl-1H-imidazol-2-yl)benzamide] results in decreased expression of HDGFL3 mRNA (PMID 27188386)
- [NOG protein co-treated with the compound co-treated with dorsomorphin co-treated with 4-(5-benzo(1,3)dioxol-5-yl-4-pyridin-2-yl-1H-imidazol-2-yl)benzamide] results in decreased expression of HDHD2 mRNA (PMID 27188386)
- [NOG protein co-treated with the compound co-treated with dorsomorphin co-treated with 4-(5-benzo(1,3)dioxol-5-yl-4-pyridin-2-yl-1H-imidazol-2-yl)benzamide] results in decreased expression of HDLBP mRNA (PMID 27188386)
- [NOG protein co-treated with the compound co-treated with dorsomorphin co-treated with 4-(5-benzo(1,3)dioxol-5-yl-4-pyridin-2-yl-1H-imidazol-2-yl)benzamide] results in increased expression of HEATR3 mRNA (PMID 27188386)
- [Hydralazine co-treated with the compound] results in decreased expression of HEATR5B mRNA (PMID 17183730)
- [Hydralazine co-treated with the compound] results in increased expression of HEBP1 mRNA (PMID 17183730)
- [NOG protein co-treated with the compound co-treated with dorsomorphin co-treated with 4-(5-benzo(1,3)dioxol-5-yl-4-pyridin-2-yl-1H-imidazol-2-yl)benzamide] results in increased expression of HEBP1 mRNA (PMID 27188386)
- [NOG protein co-treated with the compound co-treated with dorsomorphin co-treated with 4-(5-benzo(1,3)dioxol-5-yl-4-pyridin-2-yl-1H-imidazol-2-yl)benzamide] results in increased expression of HELQ mRNA (PMID 27188386)
- [NOG protein co-treated with the compound co-treated with dorsomorphin co-treated with 4-(5-benzo(1,3)dioxol-5-yl-4-pyridin-2-yl-1H-imidazol-2-yl)benzamide] results in decreased expression of HEMK2 mRNA (PMID 27188386)
- [Hydralazine co-treated with the compound] results in increased expression of HENMT1 mRNA (PMID 17183730)
- [NOG protein co-treated with the compound co-treated with dorsomorphin co-treated with 4-(5-benzo(1,3)dioxol-5-yl-4-pyridin-2-yl-1H-imidazol-2-yl)benzamide] results in increased expression of HERC5 mRNA (PMID 27188386)
- [NOG protein co-treated with the compound co-treated with dorsomorphin co-treated with 4-(5-benzo(1,3)dioxol-5-yl-4-pyridin-2-yl-1H-imidazol-2-yl)benzamide] results in increased expression of HERC6 mRNA (PMID 27188386)
- [NOG protein co-treated with the compound co-treated with dorsomorphin co-treated with 4-(5-benzo(1,3)dioxol-5-yl-4-pyridin-2-yl-1H-imidazol-2-yl)benzamide] results in increased expression of HERPUD1 mRNA (PMID 27188386)
- [NOG protein co-treated with the compound co-treated with dorsomorphin co-treated with 4-(5-benzo(1,3)dioxol-5-yl-4-pyridin-2-yl-1H-imidazol-2-yl)benzamide] results in increased expression of HES1 mRNA (PMID 27188386)
- the compound inhibits the reaction [Cyclophosphamide results in decreased expression of HES1 protein] (PMID 34658283)
- [NOG protein co-treated with the compound co-treated with dorsomorphin co-treated with 4-(5-benzo(1,3)dioxol-5-yl-4-pyridin-2-yl-1H-imidazol-2-yl)benzamide] results in decreased expression of HES5 mRNA (PMID 27188386)
- [NOG protein co-treated with the compound co-treated with dorsomorphin co-treated with 4-(5-benzo(1,3)dioxol-5-yl-4-pyridin-2-yl-1H-imidazol-2-yl)benzamide] results in decreased expression of HESX1 mRNA (PMID 27188386)
- [NOG protein co-treated with the compound co-treated with dorsomorphin co-treated with 4-(5-benzo(1,3)dioxol-5-yl-4-pyridin-2-yl-1H-imidazol-2-yl)benzamide] results in increased expression of HEY2 mRNA (PMID 27188386)
- [Hydralazine co-treated with the compound] results in increased expression of HFE mRNA (PMID 17183730)
- [NOG protein co-treated with the compound co-treated with dorsomorphin co-treated with 4-(5-benzo(1,3)dioxol-5-yl-4-pyridin-2-yl-1H-imidazol-2-yl)benzamide] results in increased expression of HGF mRNA (PMID 27188386)
- [NOG protein co-treated with the compound co-treated with dorsomorphin co-treated with 4-(5-benzo(1,3)dioxol-5-yl-4-pyridin-2-yl-1H-imidazol-2-yl)benzamide] results in decreased expression of HGSNAT mRNA (PMID 27188386)
- [NOG protein co-treated with the compound co-treated with dorsomorphin co-treated with 4-(5-benzo(1,3)dioxol-5-yl-4-pyridin-2-yl-1H-imidazol-2-yl)benzamide] results in increased expression of HHIP mRNA (PMID 27188386)
- [NOG protein co-treated with the compound co-treated with dorsomorphin co-treated with 4-(5-benzo(1,3)dioxol-5-yl-4-pyridin-2-yl-1H-imidazol-2-yl)benzamide] results in increased expression of HHIP-AS1 mRNA (PMID 27188386)
- [NOG protein co-treated with the compound co-treated with dorsomorphin co-treated with 4-(5-benzo(1,3)dioxol-5-yl-4-pyridin-2-yl-1H-imidazol-2-yl)benzamide] results in increased expression of HHIPL2 mRNA (PMID 27188386)
- [cobaltous chloride co-treated with the compound co-treated with Colforsin] results in increased expression of HIF1A protein (PMID 38296531)
- the compound inhibits the reaction [Colforsin results in increased expression of HIF1A protein] (PMID 38296531)
- [NOG protein co-treated with the compound co-treated with dorsomorphin co-treated with 4-(5-benzo(1,3)dioxol-5-yl-4-pyridin-2-yl-1H-imidazol-2-yl)benzamide] results in decreased expression of HIF3A mRNA (PMID 27188386)
- [Hydralazine co-treated with the compound] results in increased expression of HIGD2A mRNA (PMID 17183730)
- [Hydralazine co-treated with the compound] results in increased expression of HINFP mRNA (PMID 17183730)
- [Hydralazine co-treated with the compound] results in increased expression of HINT1 mRNA (PMID 17183730)
- [Hydralazine co-treated with the compound] results in increased expression of HINT2 mRNA (PMID 17183730)
- [NOG protein co-treated with the compound co-treated with dorsomorphin co-treated with 4-(5-benzo(1,3)dioxol-5-yl-4-pyridin-2-yl-1H-imidazol-2-yl)benzamide] results in decreased expression of HIVEP1 mRNA (PMID 27188386)
- [Hydralazine co-treated with the compound] results in increased expression of HK1 mRNA (PMID 17183730)
- [NOG protein co-treated with the compound co-treated with dorsomorphin co-treated with 4-(5-benzo(1,3)dioxol-5-yl-4-pyridin-2-yl-1H-imidazol-2-yl)benzamide] results in increased expression of HK1 mRNA (PMID 27188386)
- cobaltous chloride inhibits the reaction [the compound inhibits the reaction [Colforsin results in increased expression of HK2 mRNA]] (PMID 38296531)
- the compound inhibits the reaction [Colforsin results in increased expression of HK2 mRNA] (PMID 38296531)
- [Hydralazine co-treated with the compound] results in increased expression of HLA-A mRNA (PMID 17183730)
- [Hydralazine co-treated with the compound] results in increased expression of HLA-B mRNA (PMID 17183730)
- [NOG protein co-treated with the compound co-treated with dorsomorphin co-treated with 4-(5-benzo(1,3)dioxol-5-yl-4-pyridin-2-yl-1H-imidazol-2-yl)benzamide] results in increased expression of HLA-B mRNA (PMID 27188386)
- [NOG protein co-treated with the compound co-treated with dorsomorphin co-treated with 4-(5-benzo(1,3)dioxol-5-yl-4-pyridin-2-yl-1H-imidazol-2-yl)benzamide] results in increased expression of HLA-C mRNA (PMID 27188386)
- [NOG protein co-treated with the compound co-treated with dorsomorphin co-treated with 4-(5-benzo(1,3)dioxol-5-yl-4-pyridin-2-yl-1H-imidazol-2-yl)benzamide] results in increased expression of HLA-DMA mRNA (PMID 27188386)
- [Hydralazine co-treated with the compound] results in increased expression of HLA-DOB mRNA (PMID 17183730)
- [NOG protein co-treated with the compound co-treated with dorsomorphin co-treated with 4-(5-benzo(1,3)dioxol-5-yl-4-pyridin-2-yl-1H-imidazol-2-yl)benzamide] results in increased expression of HLA-DPB2 mRNA (PMID 27188386)
- [NOG protein co-treated with the compound co-treated with dorsomorphin co-treated with 4-(5-benzo(1,3)dioxol-5-yl-4-pyridin-2-yl-1H-imidazol-2-yl)benzamide] results in increased expression of HLA-DQB1 mRNA (PMID 27188386)
- [NOG protein co-treated with the compound co-treated with dorsomorphin co-treated with 4-(5-benzo(1,3)dioxol-5-yl-4-pyridin-2-yl-1H-imidazol-2-yl)benzamide] results in increased expression of HLA-F mRNA (PMID 27188386)
- [NOG protein co-treated with the compound co-treated with dorsomorphin co-treated with 4-(5-benzo(1,3)dioxol-5-yl-4-pyridin-2-yl-1H-imidazol-2-yl)benzamide] results in increased expression of HLA-G mRNA (PMID 27188386)
- [NOG protein co-treated with the compound co-treated with dorsomorphin co-treated with 4-(5-benzo(1,3)dioxol-5-yl-4-pyridin-2-yl-1H-imidazol-2-yl)benzamide] results in increased expression of HMCN1 mRNA (PMID 27188386)
- [NOG protein co-treated with the compound co-treated with dorsomorphin co-treated with 4-(5-benzo(1,3)dioxol-5-yl-4-pyridin-2-yl-1H-imidazol-2-yl)benzamide] results in increased expression of HMGA2 mRNA (PMID 27188386)
- [Hydralazine co-treated with the compound] results in increased expression of HMGCL mRNA (PMID 17183730)
- the compound affects the reaction [Colforsin affects the expression of HMGCR mRNA] (PMID 20726872)
- [NOG protein co-treated with the compound co-treated with dorsomorphin co-treated with 4-(5-benzo(1,3)dioxol-5-yl-4-pyridin-2-yl-1H-imidazol-2-yl)benzamide] results in increased expression of HMGCS2 mRNA (PMID 27188386)
- [NOG protein co-treated with the compound co-treated with dorsomorphin co-treated with 4-(5-benzo(1,3)dioxol-5-yl-4-pyridin-2-yl-1H-imidazol-2-yl)benzamide] results in decreased expression of HMGN3-AS1 mRNA (PMID 27188386)
- [NOG protein co-treated with the compound co-treated with dorsomorphin co-treated with 4-(5-benzo(1,3)dioxol-5-yl-4-pyridin-2-yl-1H-imidazol-2-yl)benzamide] results in increased expression of HMGN5 mRNA (PMID 27188386)
- [Hydralazine co-treated with the compound] results in increased expression of HMGXB4 mRNA (PMID 17183730)
- [NOG protein co-treated with the compound co-treated with dorsomorphin co-treated with 4-(5-benzo(1,3)dioxol-5-yl-4-pyridin-2-yl-1H-imidazol-2-yl)benzamide] results in increased expression of HMOX1 mRNA (PMID 27188386)
- [NOG protein co-treated with the compound co-treated with dorsomorphin co-treated with 4-(5-benzo(1,3)dioxol-5-yl-4-pyridin-2-yl-1H-imidazol-2-yl)benzamide] results in increased expression of HMOX2 mRNA (PMID 27188386)
- [NOG protein co-treated with the compound co-treated with dorsomorphin co-treated with 4-(5-benzo(1,3)dioxol-5-yl-4-pyridin-2-yl-1H-imidazol-2-yl)benzamide] results in increased expression of HNMT mRNA (PMID 27188386)
- [NOG protein co-treated with the compound co-treated with dorsomorphin co-treated with 4-(5-benzo(1,3)dioxol-5-yl-4-pyridin-2-yl-1H-imidazol-2-yl)benzamide] results in decreased expression of HNRNPC mRNA (PMID 27188386)
- [NOG protein co-treated with the compound co-treated with dorsomorphin co-treated with 4-(5-benzo(1,3)dioxol-5-yl-4-pyridin-2-yl-1H-imidazol-2-yl)benzamide] results in decreased expression of HNRNPH1 mRNA (PMID 27188386)
- [NOG protein co-treated with the compound co-treated with dorsomorphin co-treated with 4-(5-benzo(1,3)dioxol-5-yl-4-pyridin-2-yl-1H-imidazol-2-yl)benzamide] results in decreased expression of HNRNPH3 mRNA (PMID 27188386)
- [NOG protein co-treated with the compound co-treated with dorsomorphin co-treated with 4-(5-benzo(1,3)dioxol-5-yl-4-pyridin-2-yl-1H-imidazol-2-yl)benzamide] results in decreased expression of HNRNPR mRNA (PMID 27188386)
- [NOG protein co-treated with the compound co-treated with dorsomorphin co-treated with 4-(5-benzo(1,3)dioxol-5-yl-4-pyridin-2-yl-1H-imidazol-2-yl)benzamide] affects the expression of HNRNPU mRNA (PMID 27188386)
- [NOG protein co-treated with the compound co-treated with dorsomorphin co-treated with 4-(5-benzo(1,3)dioxol-5-yl-4-pyridin-2-yl-1H-imidazol-2-yl)benzamide] results in decreased expression of HOMEZ mRNA (PMID 27188386)
- [NOG protein co-treated with the compound co-treated with dorsomorphin co-treated with 4-(5-benzo(1,3)dioxol-5-yl-4-pyridin-2-yl-1H-imidazol-2-yl)benzamide] results in increased expression of HOPX mRNA (PMID 27188386)
- [NOG protein co-treated with the compound co-treated with dorsomorphin co-treated with 4-(5-benzo(1,3)dioxol-5-yl-4-pyridin-2-yl-1H-imidazol-2-yl)benzamide] results in increased expression of HOXA1 mRNA (PMID 27188386)
- [NOG protein co-treated with the compound co-treated with dorsomorphin co-treated with 4-(5-benzo(1,3)dioxol-5-yl-4-pyridin-2-yl-1H-imidazol-2-yl)benzamide] results in increased expression of HPCAL1 mRNA (PMID 27188386)
- [NOG protein co-treated with the compound co-treated with dorsomorphin co-treated with 4-(5-benzo(1,3)dioxol-5-yl-4-pyridin-2-yl-1H-imidazol-2-yl)benzamide] results in increased expression of HPDL mRNA (PMID 27188386)
- [NOG protein co-treated with the compound co-treated with dorsomorphin co-treated with 4-(5-benzo(1,3)dioxol-5-yl-4-pyridin-2-yl-1H-imidazol-2-yl)benzamide] results in increased expression of HPGD mRNA (PMID 27188386)
- [NOG protein co-treated with the compound co-treated with dorsomorphin co-treated with 4-(5-benzo(1,3)dioxol-5-yl-4-pyridin-2-yl-1H-imidazol-2-yl)benzamide] results in increased expression of HPRT1 mRNA (PMID 27188386)
- [NOG protein co-treated with the compound co-treated with dorsomorphin co-treated with 4-(5-benzo(1,3)dioxol-5-yl-4-pyridin-2-yl-1H-imidazol-2-yl)benzamide] results in increased expression of HPS1 mRNA (PMID 27188386)
- [Hydralazine co-treated with the compound] results in increased expression of HPS3 mRNA (PMID 17183730)
- [NOG protein co-treated with the compound co-treated with dorsomorphin co-treated with 4-(5-benzo(1,3)dioxol-5-yl-4-pyridin-2-yl-1H-imidazol-2-yl)benzamide] results in increased expression of HPS3 mRNA (PMID 27188386)
- [NOG protein co-treated with the compound co-treated with dorsomorphin co-treated with 4-(5-benzo(1,3)dioxol-5-yl-4-pyridin-2-yl-1H-imidazol-2-yl)benzamide] results in decreased expression of HPS4 mRNA (PMID 27188386)
- [Hydralazine co-treated with the compound] results in increased expression of HPSE mRNA (PMID 17183730)
- [NOG protein co-treated with the compound co-treated with dorsomorphin co-treated with 4-(5-benzo(1,3)dioxol-5-yl-4-pyridin-2-yl-1H-imidazol-2-yl)benzamide] results in increased expression of HPSE mRNA (PMID 27188386)
- [NOG protein co-treated with the compound co-treated with dorsomorphin co-treated with 4-(5-benzo(1,3)dioxol-5-yl-4-pyridin-2-yl-1H-imidazol-2-yl)benzamide] results in increased expression of HS3ST1 mRNA (PMID 27188386)
- [NOG protein co-treated with the compound co-treated with dorsomorphin co-treated with 4-(5-benzo(1,3)dioxol-5-yl-4-pyridin-2-yl-1H-imidazol-2-yl)benzamide] results in decreased expression of HS3ST3A1 mRNA (PMID 27188386)
- [NOG protein co-treated with the compound co-treated with dorsomorphin co-treated with 4-(5-benzo(1,3)dioxol-5-yl-4-pyridin-2-yl-1H-imidazol-2-yl)benzamide] results in decreased expression of HS3ST3B1 mRNA (PMID 27188386)
- [NOG protein co-treated with the compound co-treated with dorsomorphin co-treated with 4-(5-benzo(1,3)dioxol-5-yl-4-pyridin-2-yl-1H-imidazol-2-yl)benzamide] results in increased expression of HS3ST5 mRNA (PMID 27188386)
- [NOG protein co-treated with the compound co-treated with dorsomorphin co-treated with 4-(5-benzo(1,3)dioxol-5-yl-4-pyridin-2-yl-1H-imidazol-2-yl)benzamide] results in increased expression of HS6ST3 mRNA (PMID 27188386)
- [Hydralazine co-treated with the compound] results in increased expression of HSBP1 mRNA (PMID 17183730)
- [NOG protein co-treated with the compound co-treated with dorsomorphin co-treated with 4-(5-benzo(1,3)dioxol-5-yl-4-pyridin-2-yl-1H-imidazol-2-yl)benzamide] results in increased expression of HSD11B2 mRNA (PMID 27188386)
- the compound affects the reaction [Colforsin affects the expression of HSD17B1 mRNA] (PMID 20726872)
- [NOG protein co-treated with the compound co-treated with dorsomorphin co-treated with 4-(5-benzo(1,3)dioxol-5-yl-4-pyridin-2-yl-1H-imidazol-2-yl)benzamide] results in decreased expression of HSD17B12 mRNA (PMID 27188386)
- the compound affects the reaction [Colforsin affects the expression of HSD17B4 mRNA] (PMID 20726872)

Compound: Valproic Acid (MeSH D014635)
